superpathway of ubiquinol-8 biosynthesis (early decarboxylation)

Organism: Escherichia coli K-12 MG1655
Source: EcoCyc 27.1

Reactions in order:
[trans, trans-farnesyl diphosphate biosynthesis]
1. dimethylallyl diphosphate + isopentenyl diphosphate => geranyl diphosphate + diphosphate (EC 2.5.1.1; GPPSYN-RXN)
   enzyme: geranyl diphosphate synthase, encoded by ispA (b0421); cofactors: Mg2+; inhibited by iodoacetamide; Km dimethylallyl diphosphate 50 µM; evidence: experimental, PMID 15721807, 3519603, 2676985
2. geranyl diphosphate + isopentenyl diphosphate => (2E,6E)-farnesyl diphosphate + diphosphate (EC 2.5.1.10; FPPSYN-RXN)
   enzyme: farnesyl diphosphate synthase, encoded by ispA (b0421); cofactors: Mg2+; inhibited by iodoacetamide; Km geranyl diphosphate 8.7 µM, isopentenyl diphosphate 4 µM; evidence: experimental, PMID 15721807, 3519603, 2676985, 10825960, 17147392
[octaprenyl diphosphate biosynthesis]
3. (2E,6E)-farnesyl diphosphate + 5 isopentenyl diphosphate => all-trans-octaprenyl diphosphate + 5 diphosphate (EC 2.5.1.90; RXN-8992)
   enzyme: all-trans-octaprenyl-diphosphate synthase, encoded by ispB (b3187); cofactors: Mg2+; Km isopentenyl diphosphate 4 µM, (2E,6E)-farnesyl diphosphate 1.5 µM; kcat (2E,6E)-farnesyl diphosphate 2 /s; evidence: experimental, PMID 11825609, 3519603. Note: The enzymatic reaction was stated to be irreversible, although this was not experimentally demonstrated [PMID 11825609].
[4-hydroxybenzoate biosynthesis II (bacteria)]
4. chorismate => 4-hydroxybenzoate + pyruvate (EC 4.1.3.40; CHORPYRLY-RXN)
   enzyme: chorismate lyase, encoded by ubiC (b4039); inhibited by vanillate (competitive), 4-hydroxybenzaldehyde (competitive), 4-hydroxybenzoate (competitive), 3-(carboxymethylaminomethyl)-4-hydroxybenzoate (competitive), 4-hydroxybenzaldehyde, vanillate; Km chorismate 9.7 µM, chorismate 6.1 µM, chorismate 29 µM; kcat chorismate 0.82 /s, chorismate 1.7 /s; evidence: experimental, PMID 1644758, 1644192, 8012607, 11825618, 16343413. Note: Although in vitro activity was not convincingly obtainable, CPL appears capable of converting 4-amino-4-deoxychorismate to 4-aminobenzoate in vivo upon overexpression [PMID 1644758]. CPL does not accept isochorismate as a substrate, suggesting a hydroxy or amino function in the 4-position is essential for activity [PMID 8012607].  No reverse reaction was observed using 4-hydroxybenzoate and pyruvate at concentrations up to 25 mM and 250 mM, respectively [PMID 8012607]. The equilibrium constant for the reaction is approximately 1037.
[ubiquinol-8 biosynthesis (early decarboxylation)]
5. all-trans-octaprenyl diphosphate + 4-hydroxybenzoate => diphosphate + 3-octaprenyl-4-hydroxybenzoate (EC 2.5.1.39; 4OHBENZOATE-OCTAPRENYLTRANSFER-RXN)
   enzyme: 4-hydroxybenzoate octaprenyltransferase, encoded by ubiA (b4040); cofactors: Mg2+; activated by CHAPS; inhibited by deoxycholate, Tween 80, Triton X-100; evidence: experimental, PMID 4552989, 8155731. Note: The pH optimum was determined using geranyl-PP as the substrate. Apparent Km values for geranyl-PP, farnesyl-PP, and solanesyl-PP are 255, 22, and 31 µM, respectively. The enzyme appears to be specific for the all-trans-polyprenyldiphosphates [PMID 8155731].  In addition to a lack of specificity for polyprenyl substrates, the enzyme can also accept a wide variety of benzoic acid derivatives and related compounds as substrates.
6. H+ + 3-octaprenyl-4-hydroxybenzoate => 2-octaprenylphenol + CO2 (EC 4.1.1.98; 3-OCTAPRENYL-4-OHBENZOATE-DECARBOX-RXN)
   enzyme: 3-octaprenyl-4-hydroxybenzoate decarboxylase, encoded by ubiD (b3843); cofactors: prenylated FMNH2, Mn2+; activated by methanol, L-dithiothreitol; inhibited by EDTA; evidence: experimental, PMID 4615746, 4897112, 782527. Note: The use of prenylated FMNH2 as a cofactor in the decarboxylation reaction was demonstrated using the fungal UbiD homolog Fdc1 from Aspergillus niger [PMID 26083754].
7. 2-octaprenylphenol + oxygen + NADPH + H+ => 3-(all-trans-octaprenyl)benzene-1,2-diol + H2O + NADP+ (EC 1.14.13.240; 2-OCTAPRENYLPHENOL-HYDROX-RXN)
   enzyme: 2-octaprenylphenol 6-hydroxylase, encoded by ubiI (b2906); evidence: experimental, PMID 23709220
8. S-adenosyl-L-methionine + 3-(all-trans-octaprenyl)benzene-1,2-diol => H+ + 2-methoxy-6-(all-trans-octaprenyl)phenol + S-adenosyl-L-homocysteine (EC 2.1.1.222; 2-OCTAPRENYL-6-OHPHENOL-METHY-RXN)
   enzyme: 2-octaprenyl-6-hydroxyphenol methylase, encoded by ubiG (b2232); evidence: experimental, PMID 8703953, 10419476
9. 2-methoxy-6-(all-trans-octaprenyl)phenol + oxygen + NADPH + H+ => 2-methoxy-6-all trans-octaprenyl-2-methoxy-1,4-benzoquinol + H2O + NADP+ (EC 1.14.13; 2-OCTAPRENYL-6-METHOXYPHENOL-HYDROX-RXN)
   enzyme: 2-octaprenyl-6-methoxyphenol 4-hydroxylase, encoded by ubiH (b2907); evidence: experimental, PMID 4572721
10. S-adenosyl-L-methionine + 2-methoxy-6-all trans-octaprenyl-2-methoxy-1,4-benzoquinol => H+ + 6-methoxy-3-methyl-2-all-trans-octaprenyl-1,4-benzoquinol + S-adenosyl-L-homocysteine (EC 2.1.1.201; 2-OCTAPRENYL-METHOXY-BENZOQ-METH-RXN)
   enzyme: 2-octaprenyl-6-methoxy-1,4-benzoquinol methylase, encoded by ubiE (b3833); evidence: experimental, PMID 9045837
11. 6-methoxy-3-methyl-2-all-trans-octaprenyl-1,4-benzoquinol + oxygen + a reduced electron acceptor => 3-demethylubiquinol-8 + H2O + an oxidized electron acceptor (EC 1.14.99.60; OCTAPRENYL-METHYL-METHOXY-BENZOQ-OH-RXN)
   enzyme: 3-demethoxyubiquinol 3-hydroxylase, encoded by ubiF (b0662); evidence: computational, experimental, PMID 4323297, 10802164
12. S-adenosyl-L-methionine + 3-demethylubiquinol-8 => H+ + ubiquinol-8 + S-adenosyl-L-homocysteine (EC 2.1.1.64; DHHB-METHYLTRANSFER-RXN)
   enzyme: 3-demethylubiquinone-8 3-O-methyltransferase, encoded by ubiG (b2232); cofactors: Zn2+; activated by L-dithiothreitol; evidence: experimental, PMID 769831, 10419476

Genes (10): ispA, ispB, ubiC, ubiA, ubiD, ubiI, ubiG, ubiH, ubiE, ubiF

Identifier: UBISYN-PWY
Synonyms: superpathway of ubiquinone-8 biosynthesis (prokaryotic); superpathway of ubiquinol-8 biosynthesis (prokaryotic)
Pathway class: Ubiquinol Biosynthesis
Part of: superpathway of chorismate metabolism
Sub-pathways: trans, trans-farnesyl diphosphate biosynthesis; 4-hydroxybenzoate biosynthesis II (bacteria); octaprenyl diphosphate biosynthesis; ubiquinol-8 biosynthesis (early decarboxylation)
Linked pathways: (2E,6E)-farnesyl diphosphate -> trans, trans-farnesyl diphosphate biosynthesis; chorismate -> chorismate biosynthesis I
Evidence: experimental

Summary:
Ubiquinone is an isoprenoid quinone that functions as an electron carrier in the membrane. The quinone nucleus of ubiquinone is derived directly from chorismate, and the isoprenoid subuntis of the polyisoprenoid tail are synthesized via the methylerythritol phosphate pathway I which feeds isoprene units into the polyisoprenoid biosynthesis (E. coli) pathway. Ubiquinone biosynthesis has primarily been elucidated by the use of mutant strains that accumulate pathway intermediates; many of the enzymes in this pathway have not been biochemically characterized.

The first committed step of the pathway is the conversion of chorismate to 4-hydroxybenzoate by chorismate lyase. The enzyme retains and is efficiently inhibited by the product of the reaction, 4-hydroxybenzoate, which may present a control mechanism for the ubiquinone biosynthesis pathway or a mechanism for delivery of 4-hydroxybenzoate to the membrane [PMID 11455603, 11825618].

The second step in the pathway is the transfer of the polyisoprenoid tail onto 4-hydroxybenzoate by the membrane-bound 4-hydroxybenzoate octaprenyltransferase. This is followed by the decarboxylation of the ring structure by 3-octaprenyl-4-hydroxybenzoate decarboxylase (or possibly by UbiX) to form 2-octaprenylphenol. Under anaerobic conditions, this compound accumulates in the membrane and is not converted into ubiquinone. Further steps in the pathway require the presence of dioxygen [PMID 361395].

Following is the alternating introduction of three hydroxyl- and three methyl groups. With the exception of the methyltransferase that catalyzes both of the O-methyltransferase reactions, UbiG, none of the enzymes have been studied biochemically. The reactions catalyzed by the three hydroxylases are particularly intriguing, but again none of them have been studied biochemically; thus, their substrate and cofactor requirements are unknown.

The enzymes of this pathway may form a membrane-associated complex [PMID 393264]. UbiX shows a genetic interaction with UbiG, suggesting a possible physical interaction within a complex [PMID 16923914].

Under anaerobic conditions, alternate enzymes must perform the hydroxylation steps that are carried out by UbiB, UbiH, and UbiF under aerobic conditions. No enzymes of the proposed anaerobic pathway have been identified [PMID 365223].

Reviews: [PMID 10463148, 11583838, 11153266]
